Cyclooxygenase pathway 3 (Mouse)
Organism: Mus musculus
Type: Gene Ontology causal activity model
Gene products: Prxl2b, Ptgs1

Activities:
1. prostaglandin-endoperoxide synthase activity, enabled by Ptgs1 [direct assay: PMID 8914934]
   arachidonate => prostaglandin H2(1-)
   occurs in: endoplasmic reticulum lumen [PMID 8521478]
   part of: cyclooxygenase pathway (primary output prostaglandin F2alpha(1-))

2. prostaglandin H2 endoperoxidase reductase activity, enabled by Prxl2b [direct assay: PMID 18006499]
   occurs in: cytosol [PMID 18006499]
   part of: cyclooxygenase pathway (primary output prostaglandin F2alpha(1-)) [PMID 18006499]
   primary input: prostaglandin H2(1-)
   primary output: prostaglandin F2alpha(1-)
Other statements:
- transporter activity (primary output prostaglandin H2(1-); primary input prostaglandin H2(1-))